Relations of Homo sapiens APC2 in Comparative Toxicogenomics Database, through Pathway Commons
This database curates links between chemicals and genes. Its gene-to-gene pairs are inferred by rule, often only because both genes are linked to the same chemical, so the cited papers may not show a direct effect.

APC2 is affected by Arsenic [PMID 18414638]; CD437 [PMID 12958071]; CGP 52608 [PMID 28238834]; N(alpha)-methyl-L-tryptophan [PMID 31054353]; N,N,N',N'-tetrakis(2-pyridylmethyl)ethylenediamine [PMID 12756304]; Nor-9-carboxy-delta9-THC [PMID 30521419]; Resveratrol [PMID 23557933]; aristolochic acid A [PMID 33212167]; benzo[a]pyrene [PMID 27901495]; carmustine [PMID 15980968]; ethylparaben [PMID 37690743]; iron dichloride [PMID 35984750]; lithium chloride [PMID 23527032]; sunitinib [PMID 31533062]; tamoxifen [PMID 15590111]; valproic acid [PMID 29154799]; zinc sulfate [PMID 12756304].
APC2 is in a complex with RORA.